CellML model, repository biosimulations/biosimulations-physiome: Guyton Model: pulmonary_fluid_dynamics

Publication: PMID 4334846

This CellML model has been validated. Due to the differences between procedural code (in this case C-code) and declarative languages (CellML), some aspects of the original model were not able to be encapsulated by the CellML model (such as the damping of variables). This may effect the transient behaviour of the model, however the steady-state behaviour would remain the same. The equations in this file and the steady-state output from the model conform to the results from the MODSIM program.
Arthur Guyton (1919-2003) was an American physiologist who became famous for his 1950s experiments in which he studied the physiology of cardiac output and its relationship with the peripheral circulation. The results of these experiments challenged the conventional wisdom that it was the heart itself that controlled cardiac output. Instead Guyton demonstrated that it was the need of the body tissues for oxygen which was the real regulator of cardiac output. The "Guyton Curves" describe the relationship between right atrial pressures and cardiac output, and they form a foundation for understanding the physiology of circulation.
The Guyton model of fluid, electrolyte, and circulatory regulation is an extensive mathematical model of human circulatory physiology, capable of simulating a variety of experimental conditions, and contains a number of linked subsystems relating to circulation and its neuroendocrine control.
This is a CellML translation of the Guyton model of the regulation of the circulatory system. The complete model consists of separate modules each of which characterise a separate physiological subsystems. The Circulation Dynamics is the primary system, to which other modules/blocks are connected. The other modules characterise the dynamics of the kidney, electrolytes and cell water, thirst and drinking, hormone regulation, autonomic regulation, cardiovascular system etc, and these feedback on the central circulation model. The CellML code in these modules is based on the C code from the programme C-MODSIM created by Dr Jean-Pierre Montani.
This particular CellML model describes a highly simplified analysis of pulmonary fluid dynamics. In general, the gel portion of the pulmonary fluid is ignored, so that the pulmonary fluid volume (VPF) is in reality an approximation of the amount of fluid that is relatively freely mobile. Though this fluid is called "interstitial fluid," it includes fluid in the respiratory passages. Likewise, the pressure-volume curve of the pulmonary interstitium is highly simplified, as well as the control of lymph flow. Nevertheless, for many purposes, this simplified analysis serves quite well.
There are several publications referring to the Guyton model. One of these papers is cited below:
Circulation: Overall Regulation, A.C. Guyton, T.G. Coleman, and H.J. Granger, 1972, Annual Review of Physiology , 34, 13-44. (A PDF version of the article are available to journal subscribers on the Annual Review of Physiology website.) PubMed ID: 4334846

Component pulmonary_fluid_dynamics
  values: PPC = 29.9941 mmHg, PPA = 15.6376 mmHg, PLA = 2 mmHg, CPP = 71.9719 gram per L, RPV = 1.55719 mmHg minute per L, RPA = 1.5683 mmHg minute per L
Component pulmonary_capillary_pressure
  PCP = (PPA - PLA) * RPV / (RPV + RPA) + PLA
Component fluid_filtration_into_pulmonary_interstitium
  PFI = (PCP - PPI + POS - PPC) * CPF
Component pulmonary_interstitial_free_fluid_volume
  values: VPF1 = 0.0123238 litre
  DFZ = PFI - PLF
  DFP = DFZ
  d(VPF1)/dtime = DFP
  VPF = {0.001 if VPF1 < 0.001; otherwise VPF1}
Component pulmonary_interstitial_fluid_pressure
  PPI = 2 - 0.15 / VPF
Component concentration_of_protein_in_pulmonary_interstitium
  values: PPR1 = 0.419998 gram
  PPZ = PPN - PPO
  PPD = PPZ
  d(PPR1)/dtime = PPD
  PPR = {0.025 if PPR1 < 0.025; otherwise PPR1}
  CPN = PPR / VPF
Component colloid_osmotic_pressure_of_pulmonary_interstitium
  POS = CPN * 0.4
Component protein_leakage_into_pulmonary_interstitium
  PPN = (CPP - CPN) * 0.000225
Component lung_lymphatic_protein_flow
  PLF = (PPI + 11) * 0.0003
  PPO = PLF * CPN
Component parameter_values
  values: CPF = 0.0003 L per minute per mmHg